Organism: Mus musculus

Ligands in cell-cell communication lists:
- A0A0R4J001: listed by OmniPath ligrecextra; inhibition
- B1ASC1: listed by OmniPath ligrecextra; stimulation
- Cer1 (Cerberus): listed by OmniPath ligrecextra; inhibition
- Dkk1 (Dickkopf-related protein 1): listed by OmniPath ligrecextra; inhibition; PMID 11448771, 17804805, 22807036
- Dkk2 (Dickkopf-related protein 2): listed by OmniPath ligrecextra; inhibition
- Dkk4 (Dickkopf-related protein 4): listed by OmniPath ligrecextra; inhibition
- Draxin (Draxin): listed by OmniPath ligrecextra; inhibition
- Frzb (Secreted frizzled-related protein 3): listed by OmniPath ligrecextra; inhibition
- Igfbp4 (Insulin-like growth factor-binding protein 4): listed by OmniPath ligrecextra; inhibition
- Notum (Palmitoleoyl-protein carboxylesterase NOTUM): listed by OmniPath ligrecextra; inhibition; PMID 25731175
- Porcn (Protein-serine O-palmitoleoyltransferase porcupine): listed by OmniPath ligrecextra; stimulation
- Rspo2 (R-spondin-2): listed by OmniPath ligrecextra; stimulation
- Rspo3 (R-spondin-3): listed by OmniPath ligrecextra; stimulation
- Rspo4 (R-spondin-4): listed by OmniPath ligrecextra; stimulation
- Serpinf1 (Pigment epithelium-derived factor): listed by OmniPath ligrecextra; inhibition
- Sfrp1 (Secreted frizzled-related protein 1): listed by OmniPath ligrecextra; inhibition
- Sfrp2 (Secreted frizzled-related protein 2): listed by OmniPath ligrecextra; inhibition
- Sfrp4 (Secreted frizzled-related sequence protein 4): listed by OmniPath ligrecextra; inhibition; PMID 18567805
- Sost (Sclerostin): listed by OmniPath ligrecextra; inhibition
- Sostdc1 (Sclerostin domain-containing protein 1): listed by OmniPath ligrecextra; inhibition
- Wif1 (Wnt inhibitory factor 1): listed by OmniPath ligrecextra; inhibition; PMID 26342861, 22986341, 19755491

Receptor: Wnt7a
Protein name: Protein Wnt-7a